2-naphthyloxyacetic acid: biotransformation pathway (enviPath, EAWAG-SOIL)

[14C] beta-NOA was degraded in the four tested soils under aerobic conditions. According to the notifier, the most of degradation products were not extractable from the soils (bound residues), and accounted for 68.99 % and 62.72 % at day 94 in soils 1 and 2 respectively, and accounted for 69.44 % and 72.62 % at day 62 in soils 3 and 4, respectively. The mineralisation increases during the study and reaches 7.06 % of applied radioactivity for soil 1 and 2 (mean value) and 12.05 % of applied radioactivity of soil 3 and 4 (mean value). A very low part of the applied radioactivity is found in the volatile organics compartment (max. of 1.20 % of AR for soil 1 at day 81). beta-NOA seems to be degraded in four other compounds but these were not characterised and the analysis of the extractable radioactivity in the soils was performed only on three dates.